Pathway: pentose phosphate pathway
Organism: Citrobacter koseri (Citrobacter diversus)

Class: Carbohydrate degradation

Sub-pathway: D-ribulose 5-phosphate from D-glucose 6-phosphate (oxidative stage)
Step 3 of 3: 6-phosphogluconate dehydrogenase, decarboxylating, gene gnd, UniProt P41582, EC 1.1.1.44
  6-phospho-D-gluconate + NADP(+) = D-ribulose 5-phosphate + CO2 + NADPH [RHEA:10116]
  Evidence for the pathway: by similarity
